Methionine import ATP-binding protein MetN (gene METN, UniProt Q1JNE0, HMDBP13326)

Organism: Streptococcus pyogenes MGAS9429
EC: 7.4.2.11
Specific function: Part of the ABC transporter complex MetNIQ involved in methionine import. Responsible for energy coupling to the transport system.
Domains: ABC_tran (PF00005), NIL (PF09383)

Pathways
ABC transporters (map02010)

Gene Ontology
Cellular component: plasma membrane
Molecular function: ATP binding; ABC-type D-methionine transporter activity

References
PMID 16636287